Dnah1 (MGI:MGI:107721)
Organism: Mus musculus
Type: Gene Ontology causal activity model

Annotated activities:
- Dnah1 has microtubule motor activity [curator inference: PMID 9373155]
- Dnah1 acts causally upstream of or within cilium movement involved in cell motility (occurs in sperm) [mutant phenotype: PMID 11371505]
- Dnah1 acts causally upstream of or within flagellated sperm motility (occurs in sperm) [mutant phenotype: PMID 11371505]
- Dnah1 acts causally upstream of or within epithelial cilium movement involved in extracellular fluid movement [mutant phenotype: PMID 11371505]
Other statements:
- Dnah1 (located in sperm flagellum) [direct assay: PMID 11371505]
- Dnah1 (part of inner dynein arm) [match to sequence model: PMID 9373155]